SEED subsystem: Phd-Doc, YdcE-YdcD toxin-antitoxin (programmed cell death) systems

Programmed cell death can be mediated through "addiction modules" consisting of two genes; the product of the second gene is long lived and toxic, whereas the product of the first is short lived and antagonizes the lethal action of the toxin.
P1 lysogens of Escherichia coli carry the prophage as a stable low copy number plasmid, which is ensured by a plasmid-encoded mechanism that causes death of cells that have lost P1. The lysogenic cells appear to be "addicted" to the presence of the prophage. The "plasmid addiction system" of bacteriophage P1 consists of two proteins: a stable toxin known as Doc (death on cure) and an unstable antidote named Phd (prevent host death).
Phd prevents the lethal action of Doc by forming a tight complex with it. The toxin Doc hosts the C-terminal domain of its antitoxin partner Phd through fold complementation. Phd folds into an {alpha}-helix upon binding to Doc. The complex resembles the Fic (filamentation induced by cAMP) proteins.
Free Phd is degraded by the serine protease ClpPX. The cellular target of Doc seems to be a step in protein synthesis.